Regulon: HutC regulon
Species: Stenotrophomonas maltophilia K279a
Database: RegPrecise 3
Biological process: Histidine utilization
Effector: cis-Urocanic acid
Regulator family: GntR/Others
Regulator locus tag: Smlt3105
Regulog: HutC - Xanthomonadales
Regulator type: Transcription factor
Regulation mode: repressor
Size: 6 genes in 2 operons
Method: comparative genomics reconstruction; positions are relative to the first gene's start codon

Regulated operons:
- hutI-hutH-hutG-hutU. Site: TATATTGTATAGACATATAA at -33 (score 5). Genes: hutI (Smlt3107): Imidazolonepropionase (EC 3.5.2.7); hutH (Smlt3108): Histidine ammonia-lyase (EC 4.3.1.3); hutG (Smlt3109): N-formylglutamate deformylase (EC 3.5.1.68); hutU (Smlt3110): Urocanate hydratase (EC 4.2.1.49).
- hutF-hutC. Site: TTATATGTCTATACAATATA at -45 (score 4.3). Genes: hutF (Smlt3106): Formiminoglutamic iminohydrolase (EC 3.5.3.13); hutC (Smlt3105): Histidine utilization repressor.
